# The Bovine Leukemia Virus Envelope Glycoprotein (BLV-Env) Family (TC 1.G.17)

Transporter Classification Database family. Class 1: Channels/Pores; subclass 1.G: Viral Fusion Pores. Superfamily: Viral Envelope Fusion Protein (Env-FP) Superfamily.

This family includes envelop glycoproteins of variable sizes due to proteolytiprocessing. The actual fusion peptide is 24 aas long (Apellániz et al. 2014). It derives from gPr72 of 341 aas which is an Env protein fragment that is further degraded to the envelope glycoprotein, Env-GP of 127 aas (acc# L0R354) and then to the fusion peptide.